Equation: D-xylulose 5-phosphate + phosphate = acetyl phosphate + D-glyceraldehyde 3-phosphate + H2O
Participants:
- D-xylulose 5-phosphate [D-xylulose 5-phosphate(2−)]: CHEBI:57737; formula C5H9O8P, charge -2; SMILES O=C(CO)[C@@H](O)[C@H](O)COP(=O)([O-])[O-]
- phosphate [hydrogenphosphate]: CHEBI:43474; formula HO4P, charge -2; SMILES O=P([O-])([O-])O
- acetyl phosphate [acetyl phosphate(2−)]: CHEBI:22191; formula C2H3O5P, charge -2; SMILES CC(=O)OP(=O)([O-])[O-]
- D-glyceraldehyde 3-phosphate [D-glyceraldehyde 3-phosphate(2−)]: CHEBI:59776; formula C3H5O6P, charge -2; SMILES O=C[C@H](O)COP(=O)([O-])[O-]
- H2O [water]: CHEBI:15377; formula H2O, charge 0; SMILES O
Reaction SMILES (left to right): O=C(CO)[C@@H](O)[C@H](O)COP(=O)([O-])[O-].O=P([O-])([O-])O>>CC(=O)OP(=O)([O-])[O-].[H]C(=O)[C@H](O)COP(=O)([O-])[O-].[H]O[H]
Status: approved, chemically balanced.

Enzymes curated in Swiss-Prot (2 proteins, 2 organisms):
- Bifidobacterium animalis subsp. lactis (strain DSM 10140 / CCUG 37979 / JCM 10602 / LMG 18314 / NRRL B-41405 / UR1): xfp (Q9AEM9)
- Lactiplantibacillus pentosus (Lactobacillus pentosus): xpkA (Q937F6)

Literature: PMID:13539033

Enzyme classification: EC 4.1.2.9, phosphoketolase
Gene Ontology function: GO:0050193 phosphoketolase activity
Cross-references: MetaCyc PHOSPHOKETOLASE-RXN; KEGG R01621
Rhea entry RHEA:10468.
